MNXR199160: reaction in the MetaNetX namespace

Reaction: 5-(4-Hydroxyphenyl)-3-oxovalero-delta-lactone (MNXM1556142) + H2O (WATER) = 5-Hydroxy-5-(4-hydroxyphenyl)-3-oxopentanoate (MNXM1556143)
Mass and charge balanced.
Compounds:
- 5-(4-Hydroxyphenyl)-3-oxovalero-delta-lactone (MNXM1556142; keggC:C22570), C11H10O4, charge 0, SMILES O=C1CC(=O)OC(C2=CC=C(O)C=C2)C1
- H2O (WATER; mnx:WATER), H2O, charge 0, SMILES [H]O[H]
- 5-Hydroxy-5-(4-hydroxyphenyl)-3-oxopentanoate (MNXM1556143; keggC:C22571), C11H12O5, charge 0, SMILES O=C(O)CC(=O)CC(O)C1=CC=C(O)C=C1

The same reaction in each source database:
- KEGG R13077: 5-(4-Hydroxyphenyl)-3-oxovalero-delta-lactone + H2O <=> 5-Hydroxy-5-(4-hydroxyphenyl)-3-oxopentanoate
